MNXR121780: RXN-5103.c

Reaction: (2E)-geranyl diphosphate (MNXM100) = diphosphate (MNXM11) + sabinene (MNXM81353)
Mass and charge balanced.
Compounds:
- (2E)-geranyl diphosphate (MNXM100; chebi:58057), C10H17O7P2, charge -3, SMILES CC(C)=CCC/C(C)=C/COP(=O)([O-])OP(=O)([O-])[O-]
- diphosphate (MNXM11; chebi:33019), HO7P2, charge -3, SMILES [H]OP(=O)([O-])OP(=O)([O-])[O-]
- sabinene (MNXM81353; chebi:50027), C10H16, charge 0, SMILES C=C1CCC2(C(C)C)CC12
EC numbers: 4.2.3; 4.2.3.-

The same reaction in each source database:
- MetaCyc RXN-5103: geranyl diphosphate => sabinene + diphosphate
- Rhea 68636: (2E)-geranyl diphosphate = sabinene + diphosphate
- ModelSEED rxn24046 (RXN-5103.c): Geranyldiphosphate = PPi + H+ + CPD-4893
